Target: BTBD8
Organism: Homo sapiens
Identifier: Q5XKL5
Protein name: BTB/POZ domain-containing protein 8

Regulation collected from pathway and interaction resources:
ATM (Serine-protein kinase ATM) acts on BTBD8 [SPIKE; PMID 17525332]
TRIM28 (Transcription intermediary factor 1-beta) regulates transcription of BTBD8 [PAZAR; PMID 17542650]
Binding partners, no direction known: WIPI2 [SPIKE; PMID 20562859]

Intercellular roles and location: intracellular